SNC4, suppressor of npr1-1 constitutive 4 (Arabidopsis thaliana)

Lipid-related gene in the LIPID MAPS Proteome Database (LMP011284). Gene ID 843016. UniProt D7SFH9.

Synonyms: F1O19.6; F1O19_6; SNC4; suppressor of npr1-1 constitutive 4
Alternate names: suppressor of npr1-1 constitutive 4
EC Number: 3.1.4.46
Summary: Encodes SNC4 (suppressor of npr1-1, constitutive 4), an atypical receptor-like kinase with two predicted extracellular glycerophosphoryl diester phosphodiesterase domains.
Catalytic Activity: A glycerophosphodiester + H(2)O = an alcohol + sn-glycerol 3-phosphate. {ECO:0000250 UniProtKB:Q7Y208}.
Disruption Phenotype: No visible phenotype under normal growth conditons. {ECO:0000269 PubMed:18718934, ECO:0000269 PubMed:20508139}.
Function: Atypical receptor-like kinase involved in disease resistance. {ECO:0000269 PubMed:20508139}.
Similarity: Belongs to the glycerophosphoryl diester phosphodiesterase family. {ECO:0000305}.
Similarity: Contains 1 protein kinase domain. {ECO:0000255 PROSITE-ProRule:PRU00159}.
Similarity: Contains 2 GP-PDE domains. {ECO:0000255}.
Subcellular Location: Cell membrane {ECO:0000269 PubMed:20508139}; Single-pass membrane protein {ECO:0000255}.
Tissue Specificity: Expressed in shoots, rosette and cauline leaves, stems, flowers and siliques. {ECO:0000269 PubMed:21323773}.
GO function: ATP binding (IEA); glycerophosphodiester phosphodiesterase activity (IEA); protein serine/threonine kinase activity (IEA)
GO process: glycerol metabolic process (IEA); lipid metabolic process (IEA)
Domains: Concanavalin A-like lectin/glucanase domain; Glycerophosphoryl diester phosphodiesterase; PLC-like phosphodiesterase, TIM beta/alpha-barrel domain; Protein kinase domain; Protein kinase, ATP binding site; Protein kinase-like domain; Serine-threonine/tyrosine-protein kinase catalytic domain; Serine/threonine-protein kinase, active site